adherens junction
Organism: Homo sapiens
Source: OmniPath, functional category of intercellular communication

Members (21):
AFDN, AJAP1, APC, CXADR, DLG1, DLG5, JUP, MPP7, NECTIN2, NECTIN3, NECTIN4, PGM5, PTPRK, SCRIB, SDCBP, SORBS1, SYNM, TJP2, TMEM204, VCL, VEZT